Protoheme biosynthesis in Brucella abortus biovar 1 (strain 9-941)

Class: Porphyrin-containing compound metabolism

Sub-pathway: protoheme from protoporphyrin-IX
Step 1 of 1: Ferrochelatase, gene hemH (BruAb2_0076), UniProt P0A3D8, EC 4.98.1.1
  heme b + 2 H(+) = protoporphyrin IX + Fe(2+) [RHEA:22584]
  Location: Cytoplasm
  Function: Catalyzes the ferrous insertion into protoporphyrin IX.
  Evidence for the pathway: by sequence model
